2,4,5,2',5'-pentachlorobiphenyl (part 17 of 17)
Mus musculus, Comparative Toxicogenomics Database, MeSH C009828

- [2,4,4'-trichlorobiphenyl co-treated with 2,5,2',5'-tetrachlorobiphenyl co-treated with 2,4,5,2',5'-pentachlorobiphenyl co-treated with 2,2',3',4,4',5-hexachlorobiphenyl co-treated with 2,4,5,2',4',5'-hexachlorobiphenyl co-treated with PCB 180] results in decreased expression of UTS2B mRNA (PMID 25510870)
- [2,4,4'-trichlorobiphenyl co-treated with 2,5,2',5'-tetrachlorobiphenyl co-treated with 2,4,5,2',5'-pentachlorobiphenyl co-treated with 2,2',3',4,4',5-hexachlorobiphenyl co-treated with 2,4,5,2',4',5'-hexachlorobiphenyl co-treated with PCB 180] results in decreased expression of UXS1 mRNA (PMID 25510870)
- [2,4,4'-trichlorobiphenyl co-treated with 2,5,2',5'-tetrachlorobiphenyl co-treated with 2,4,5,2',5'-pentachlorobiphenyl co-treated with 2,2',3',4,4',5-hexachlorobiphenyl co-treated with 2,4,5,2',4',5'-hexachlorobiphenyl co-treated with PCB 180] results in decreased expression of V1RA8 mRNA (PMID 25510870)
- [2,4,4'-trichlorobiphenyl co-treated with 2,5,2',5'-tetrachlorobiphenyl co-treated with 2,4,5,2',5'-pentachlorobiphenyl co-treated with 2,2',3',4,4',5-hexachlorobiphenyl co-treated with 2,4,5,2',4',5'-hexachlorobiphenyl co-treated with PCB 180] results in decreased expression of VAMP1 mRNA (PMID 25510870)
- [2,4,4'-trichlorobiphenyl co-treated with 2,5,2',5'-tetrachlorobiphenyl co-treated with 2,4,5,2',5'-pentachlorobiphenyl co-treated with 2,2',3',4,4',5-hexachlorobiphenyl co-treated with 2,4,5,2',4',5'-hexachlorobiphenyl co-treated with PCB 180] results in increased expression of VEGFD mRNA (PMID 25510870)
- [2,4,4'-trichlorobiphenyl co-treated with 2,5,2',5'-tetrachlorobiphenyl co-treated with 2,4,5,2',5'-pentachlorobiphenyl co-treated with 2,2',3',4,4',5-hexachlorobiphenyl co-treated with 2,4,5,2',4',5'-hexachlorobiphenyl co-treated with PCB 180] results in increased expression of VIPR1 mRNA (PMID 25510870)
- [2,4,4'-trichlorobiphenyl co-treated with 2,5,2',5'-tetrachlorobiphenyl co-treated with 2,4,5,2',5'-pentachlorobiphenyl co-treated with 2,2',3',4,4',5-hexachlorobiphenyl co-treated with 2,4,5,2',4',5'-hexachlorobiphenyl co-treated with PCB 180] results in decreased expression of VMN1R206 mRNA (PMID 25510870)
- [2,4,4'-trichlorobiphenyl co-treated with 2,5,2',5'-tetrachlorobiphenyl co-treated with 2,4,5,2',5'-pentachlorobiphenyl co-treated with 2,2',3',4,4',5-hexachlorobiphenyl co-treated with 2,4,5,2',4',5'-hexachlorobiphenyl co-treated with PCB 180] results in decreased expression of VMN1R231 mRNA (PMID 25510870)
- [2,4,4'-trichlorobiphenyl co-treated with 2,5,2',5'-tetrachlorobiphenyl co-treated with 2,4,5,2',5'-pentachlorobiphenyl co-treated with 2,2',3',4,4',5-hexachlorobiphenyl co-treated with 2,4,5,2',4',5'-hexachlorobiphenyl co-treated with PCB 180] results in decreased expression of VMN1R65 mRNA (PMID 25510870)
- [2,4,4'-trichlorobiphenyl co-treated with 2,5,2',5'-tetrachlorobiphenyl co-treated with 2,4,5,2',5'-pentachlorobiphenyl co-treated with 2,2',3',4,4',5-hexachlorobiphenyl co-treated with 2,4,5,2',4',5'-hexachlorobiphenyl co-treated with PCB 180] results in increased expression of VMN2R121 mRNA (PMID 25510870)
- [2,4,4'-trichlorobiphenyl co-treated with 2,5,2',5'-tetrachlorobiphenyl co-treated with 2,4,5,2',5'-pentachlorobiphenyl co-treated with 2,2',3',4,4',5-hexachlorobiphenyl co-treated with 2,4,5,2',4',5'-hexachlorobiphenyl co-treated with PCB 180] results in increased expression of VMN2R123 mRNA (PMID 25510870)
- [2,4,4'-trichlorobiphenyl co-treated with 2,5,2',5'-tetrachlorobiphenyl co-treated with 2,4,5,2',5'-pentachlorobiphenyl co-treated with 2,2',3',4,4',5-hexachlorobiphenyl co-treated with 2,4,5,2',4',5'-hexachlorobiphenyl co-treated with PCB 180] results in decreased expression of VMN2R28 mRNA (PMID 25510870)
- [2,4,4'-trichlorobiphenyl co-treated with 2,5,2',5'-tetrachlorobiphenyl co-treated with 2,4,5,2',5'-pentachlorobiphenyl co-treated with 2,2',3',4,4',5-hexachlorobiphenyl co-treated with 2,4,5,2',4',5'-hexachlorobiphenyl co-treated with PCB 180] results in increased expression of VMN2R85 mRNA (PMID 25510870)
- [2,4,4'-trichlorobiphenyl co-treated with 2,5,2',5'-tetrachlorobiphenyl co-treated with 2,4,5,2',5'-pentachlorobiphenyl co-treated with 2,2',3',4,4',5-hexachlorobiphenyl co-treated with 2,4,5,2',4',5'-hexachlorobiphenyl co-treated with PCB 180] results in increased expression of VMN2R86 mRNA (PMID 25510870)
- [2,4,4'-trichlorobiphenyl co-treated with 2,5,2',5'-tetrachlorobiphenyl co-treated with 2,4,5,2',5'-pentachlorobiphenyl co-treated with 2,2',3',4,4',5-hexachlorobiphenyl co-treated with 2,4,5,2',4',5'-hexachlorobiphenyl co-treated with PCB 180] results in increased expression of VMN2R89 mRNA (PMID 25510870)
- [2,4,4'-trichlorobiphenyl co-treated with 2,5,2',5'-tetrachlorobiphenyl co-treated with 2,4,5,2',5'-pentachlorobiphenyl co-treated with 2,2',3',4,4',5-hexachlorobiphenyl co-treated with 2,4,5,2',4',5'-hexachlorobiphenyl co-treated with PCB 180] results in increased expression of VSIG10 mRNA (PMID 25510870)
- [2,4,4'-trichlorobiphenyl co-treated with 2,5,2',5'-tetrachlorobiphenyl co-treated with 2,4,5,2',5'-pentachlorobiphenyl co-treated with 2,2',3',4,4',5-hexachlorobiphenyl co-treated with 2,4,5,2',4',5'-hexachlorobiphenyl co-treated with PCB 180] results in decreased expression of VSTM2L mRNA (PMID 25510870)
- [2,4,4'-trichlorobiphenyl co-treated with 2,5,2',5'-tetrachlorobiphenyl co-treated with 2,4,5,2',5'-pentachlorobiphenyl co-treated with 2,2',3',4,4',5-hexachlorobiphenyl co-treated with 2,4,5,2',4',5'-hexachlorobiphenyl co-treated with PCB 180] results in decreased expression of VTCN1 mRNA (PMID 25510870)
- [2,4,4'-trichlorobiphenyl co-treated with 2,5,2',5'-tetrachlorobiphenyl co-treated with 2,4,5,2',5'-pentachlorobiphenyl co-treated with 2,2',3',4,4',5-hexachlorobiphenyl co-treated with 2,4,5,2',4',5'-hexachlorobiphenyl co-treated with PCB 180] results in decreased expression of VWC2L mRNA (PMID 25510870)
- [2,4,4'-trichlorobiphenyl co-treated with 2,5,2',5'-tetrachlorobiphenyl co-treated with 2,4,5,2',5'-pentachlorobiphenyl co-treated with 2,2',3',4,4',5-hexachlorobiphenyl co-treated with 2,4,5,2',4',5'-hexachlorobiphenyl co-treated with PCB 180] results in decreased expression of WASF3 mRNA (PMID 25510870)
- [2,4,4'-trichlorobiphenyl co-treated with 2,5,2',5'-tetrachlorobiphenyl co-treated with 2,4,5,2',5'-pentachlorobiphenyl co-treated with 2,2',3',4,4',5-hexachlorobiphenyl co-treated with 2,4,5,2',4',5'-hexachlorobiphenyl co-treated with PCB 180] results in decreased expression of WDR41 mRNA (PMID 25510870)
- [2,4,4'-trichlorobiphenyl co-treated with 2,5,2',5'-tetrachlorobiphenyl co-treated with 2,4,5,2',5'-pentachlorobiphenyl co-treated with 2,2',3',4,4',5-hexachlorobiphenyl co-treated with 2,4,5,2',4',5'-hexachlorobiphenyl co-treated with PCB 180] results in increased expression of WDR45B mRNA (PMID 25510870)
- [2,4,4'-trichlorobiphenyl co-treated with 2,5,2',5'-tetrachlorobiphenyl co-treated with 2,4,5,2',5'-pentachlorobiphenyl co-treated with 2,2',3',4,4',5-hexachlorobiphenyl co-treated with 2,4,5,2',4',5'-hexachlorobiphenyl co-treated with PCB 180] results in decreased expression of WDR72 mRNA (PMID 25510870)
- [2,4,4'-trichlorobiphenyl co-treated with 2,5,2',5'-tetrachlorobiphenyl co-treated with 2,4,5,2',5'-pentachlorobiphenyl co-treated with 2,2',3',4,4',5-hexachlorobiphenyl co-treated with 2,4,5,2',4',5'-hexachlorobiphenyl co-treated with PCB 180] results in increased expression of WDR95 mRNA (PMID 25510870)
- [2,4,4'-trichlorobiphenyl co-treated with 2,5,2',5'-tetrachlorobiphenyl co-treated with 2,4,5,2',5'-pentachlorobiphenyl co-treated with 2,2',3',4,4',5-hexachlorobiphenyl co-treated with 2,4,5,2',4',5'-hexachlorobiphenyl co-treated with PCB 180] results in decreased expression of WFDC2 mRNA (PMID 25510870)
- [2,4,4'-trichlorobiphenyl co-treated with 2,5,2',5'-tetrachlorobiphenyl co-treated with 2,4,5,2',5'-pentachlorobiphenyl co-treated with 2,2',3',4,4',5-hexachlorobiphenyl co-treated with 2,4,5,2',4',5'-hexachlorobiphenyl co-treated with PCB 180] results in decreased expression of WNT2B mRNA (PMID 25510870)
- [2,4,4'-trichlorobiphenyl co-treated with 2,5,2',5'-tetrachlorobiphenyl co-treated with 2,4,5,2',5'-pentachlorobiphenyl co-treated with 2,2',3',4,4',5-hexachlorobiphenyl co-treated with 2,4,5,2',4',5'-hexachlorobiphenyl co-treated with PCB 180] results in decreased expression of WNT8B mRNA (PMID 25510870)
- [2,4,4'-trichlorobiphenyl co-treated with 2,5,2',5'-tetrachlorobiphenyl co-treated with 2,4,5,2',5'-pentachlorobiphenyl co-treated with 2,2',3',4,4',5-hexachlorobiphenyl co-treated with 2,4,5,2',4',5'-hexachlorobiphenyl co-treated with PCB 180] results in increased expression of WWOX mRNA (PMID 25510870)
- [2,4,4'-trichlorobiphenyl co-treated with 2,5,2',5'-tetrachlorobiphenyl co-treated with 2,4,5,2',5'-pentachlorobiphenyl co-treated with 2,2',3',4,4',5-hexachlorobiphenyl co-treated with 2,4,5,2',4',5'-hexachlorobiphenyl co-treated with PCB 180] results in decreased expression of XCR1 mRNA (PMID 25510870)
- [2,4,4'-trichlorobiphenyl co-treated with 2,5,2',5'-tetrachlorobiphenyl co-treated with 2,4,5,2',5'-pentachlorobiphenyl co-treated with 2,2',3',4,4',5-hexachlorobiphenyl co-treated with 2,4,5,2',4',5'-hexachlorobiphenyl co-treated with PCB 180] results in decreased expression of XK mRNA (PMID 25510870)
- [2,4,4'-trichlorobiphenyl co-treated with 2,5,2',5'-tetrachlorobiphenyl co-treated with 2,4,5,2',5'-pentachlorobiphenyl co-treated with 2,2',3',4,4',5-hexachlorobiphenyl co-treated with 2,4,5,2',4',5'-hexachlorobiphenyl co-treated with PCB 180] results in increased expression of XKR7 mRNA (PMID 25510870)
- [2,4,4'-trichlorobiphenyl co-treated with 2,5,2',5'-tetrachlorobiphenyl co-treated with 2,4,5,2',5'-pentachlorobiphenyl co-treated with 2,2',3',4,4',5-hexachlorobiphenyl co-treated with 2,4,5,2',4',5'-hexachlorobiphenyl co-treated with PCB 180] results in increased expression of XPO7 mRNA (PMID 25510870)
- [2,4,4'-trichlorobiphenyl co-treated with 2,5,2',5'-tetrachlorobiphenyl co-treated with 2,4,5,2',5'-pentachlorobiphenyl co-treated with 2,2',3',4,4',5-hexachlorobiphenyl co-treated with 2,4,5,2',4',5'-hexachlorobiphenyl co-treated with PCB 180] results in increased expression of YPEL1 mRNA (PMID 25510870)
- [2,4,4'-trichlorobiphenyl co-treated with 2,5,2',5'-tetrachlorobiphenyl co-treated with 2,4,5,2',5'-pentachlorobiphenyl co-treated with 2,2',3',4,4',5-hexachlorobiphenyl co-treated with 2,4,5,2',4',5'-hexachlorobiphenyl co-treated with PCB 180] results in increased expression of ZBTB10 mRNA (PMID 25510870)
- [2,4,4'-trichlorobiphenyl co-treated with 2,5,2',5'-tetrachlorobiphenyl co-treated with 2,4,5,2',5'-pentachlorobiphenyl co-treated with 2,2',3',4,4',5-hexachlorobiphenyl co-treated with 2,4,5,2',4',5'-hexachlorobiphenyl co-treated with PCB 180] results in increased expression of ZBTB20 mRNA (PMID 25510870)
- [2,4,4'-trichlorobiphenyl co-treated with 2,5,2',5'-tetrachlorobiphenyl co-treated with 2,4,5,2',5'-pentachlorobiphenyl co-treated with 2,2',3',4,4',5-hexachlorobiphenyl co-treated with 2,4,5,2',4',5'-hexachlorobiphenyl co-treated with PCB 180] results in increased expression of ZBTB39 mRNA (PMID 25510870)
- [2,4,4'-trichlorobiphenyl co-treated with 2,5,2',5'-tetrachlorobiphenyl co-treated with 2,4,5,2',5'-pentachlorobiphenyl co-treated with 2,2',3',4,4',5-hexachlorobiphenyl co-treated with 2,4,5,2',4',5'-hexachlorobiphenyl co-treated with PCB 180] results in decreased expression of ZBTB49 mRNA (PMID 25510870)
- [2,4,4'-trichlorobiphenyl co-treated with 2,5,2',5'-tetrachlorobiphenyl co-treated with 2,4,5,2',5'-pentachlorobiphenyl co-treated with 2,2',3',4,4',5-hexachlorobiphenyl co-treated with 2,4,5,2',4',5'-hexachlorobiphenyl co-treated with PCB 180] results in decreased expression of ZBTB7B mRNA (PMID 25510870)
- [2,4,4'-trichlorobiphenyl co-treated with 2,5,2',5'-tetrachlorobiphenyl co-treated with 2,4,5,2',5'-pentachlorobiphenyl co-treated with 2,2',3',4,4',5-hexachlorobiphenyl co-treated with 2,4,5,2',4',5'-hexachlorobiphenyl co-treated with PCB 180] results in decreased expression of ZCCHC13 mRNA (PMID 25510870)
- [2,4,4'-trichlorobiphenyl co-treated with 2,5,2',5'-tetrachlorobiphenyl co-treated with 2,4,5,2',5'-pentachlorobiphenyl co-treated with 2,2',3',4,4',5-hexachlorobiphenyl co-treated with 2,4,5,2',4',5'-hexachlorobiphenyl co-treated with PCB 180] results in increased expression of ZEB1 mRNA (PMID 25510870)
- [2,4,4'-trichlorobiphenyl co-treated with 2,5,2',5'-tetrachlorobiphenyl co-treated with 2,4,5,2',5'-pentachlorobiphenyl co-treated with 2,2',3',4,4',5-hexachlorobiphenyl co-treated with 2,4,5,2',4',5'-hexachlorobiphenyl co-treated with PCB 180] results in increased expression of ZFHX4 mRNA (PMID 25510870)
- [2,4,4'-trichlorobiphenyl co-treated with 2,5,2',5'-tetrachlorobiphenyl co-treated with 2,4,5,2',5'-pentachlorobiphenyl co-treated with 2,2',3',4,4',5-hexachlorobiphenyl co-treated with 2,4,5,2',4',5'-hexachlorobiphenyl co-treated with PCB 180] results in increased expression of ZFP157 mRNA (PMID 25510870)
- [2,4,4'-trichlorobiphenyl co-treated with 2,5,2',5'-tetrachlorobiphenyl co-treated with 2,4,5,2',5'-pentachlorobiphenyl co-treated with 2,2',3',4,4',5-hexachlorobiphenyl co-treated with 2,4,5,2',4',5'-hexachlorobiphenyl co-treated with PCB 180] results in increased expression of ZFP182 mRNA (PMID 25510870)
- [2,4,4'-trichlorobiphenyl co-treated with 2,5,2',5'-tetrachlorobiphenyl co-treated with 2,4,5,2',5'-pentachlorobiphenyl co-treated with 2,2',3',4,4',5-hexachlorobiphenyl co-treated with 2,4,5,2',4',5'-hexachlorobiphenyl co-treated with PCB 180] results in increased expression of ZFP184 mRNA (PMID 25510870)
- [2,4,4'-trichlorobiphenyl co-treated with 2,5,2',5'-tetrachlorobiphenyl co-treated with 2,4,5,2',5'-pentachlorobiphenyl co-treated with 2,2',3',4,4',5-hexachlorobiphenyl co-treated with 2,4,5,2',4',5'-hexachlorobiphenyl co-treated with PCB 180] results in decreased expression of ZFP282 mRNA (PMID 25510870)
- [2,4,4'-trichlorobiphenyl co-treated with 2,5,2',5'-tetrachlorobiphenyl co-treated with 2,4,5,2',5'-pentachlorobiphenyl co-treated with 2,2',3',4,4',5-hexachlorobiphenyl co-treated with 2,4,5,2',4',5'-hexachlorobiphenyl co-treated with PCB 180] results in increased expression of ZFP366 mRNA (PMID 25510870)
- [2,4,4'-trichlorobiphenyl co-treated with 2,5,2',5'-tetrachlorobiphenyl co-treated with 2,4,5,2',5'-pentachlorobiphenyl co-treated with 2,2',3',4,4',5-hexachlorobiphenyl co-treated with 2,4,5,2',4',5'-hexachlorobiphenyl co-treated with PCB 180] results in decreased expression of ZFP367 mRNA (PMID 25510870)
- [2,4,4'-trichlorobiphenyl co-treated with 2,5,2',5'-tetrachlorobiphenyl co-treated with 2,4,5,2',5'-pentachlorobiphenyl co-treated with 2,2',3',4,4',5-hexachlorobiphenyl co-treated with 2,4,5,2',4',5'-hexachlorobiphenyl co-treated with PCB 180] results in increased expression of ZFP369 mRNA (PMID 25510870)
- [2,4,4'-trichlorobiphenyl co-treated with 2,5,2',5'-tetrachlorobiphenyl co-treated with 2,4,5,2',5'-pentachlorobiphenyl co-treated with 2,2',3',4,4',5-hexachlorobiphenyl co-treated with 2,4,5,2',4',5'-hexachlorobiphenyl co-treated with PCB 180] results in decreased expression of ZFP36L3 mRNA (PMID 25510870)
- [2,4,4'-trichlorobiphenyl co-treated with 2,5,2',5'-tetrachlorobiphenyl co-treated with 2,4,5,2',5'-pentachlorobiphenyl co-treated with 2,2',3',4,4',5-hexachlorobiphenyl co-treated with 2,4,5,2',4',5'-hexachlorobiphenyl co-treated with PCB 180] results in decreased expression of ZFP385C mRNA (PMID 25510870)
- [2,4,4'-trichlorobiphenyl co-treated with 2,5,2',5'-tetrachlorobiphenyl co-treated with 2,4,5,2',5'-pentachlorobiphenyl co-treated with 2,2',3',4,4',5-hexachlorobiphenyl co-treated with 2,4,5,2',4',5'-hexachlorobiphenyl co-treated with PCB 180] results in increased expression of ZFP397 mRNA (PMID 25510870)
- [2,4,4'-trichlorobiphenyl co-treated with 2,5,2',5'-tetrachlorobiphenyl co-treated with 2,4,5,2',5'-pentachlorobiphenyl co-treated with 2,2',3',4,4',5-hexachlorobiphenyl co-treated with 2,4,5,2',4',5'-hexachlorobiphenyl co-treated with PCB 180] results in decreased expression of ZFP42 mRNA (PMID 25510870)
- [2,4,4'-trichlorobiphenyl co-treated with 2,5,2',5'-tetrachlorobiphenyl co-treated with 2,4,5,2',5'-pentachlorobiphenyl co-treated with 2,2',3',4,4',5-hexachlorobiphenyl co-treated with 2,4,5,2',4',5'-hexachlorobiphenyl co-treated with PCB 180] results in increased expression of ZFP422 mRNA (PMID 25510870)
- [2,4,4'-trichlorobiphenyl co-treated with 2,5,2',5'-tetrachlorobiphenyl co-treated with 2,4,5,2',5'-pentachlorobiphenyl co-treated with 2,2',3',4,4',5-hexachlorobiphenyl co-treated with 2,4,5,2',4',5'-hexachlorobiphenyl co-treated with PCB 180] results in decreased expression of ZFP459 mRNA (PMID 25510870)
- [2,4,4'-trichlorobiphenyl co-treated with 2,5,2',5'-tetrachlorobiphenyl co-treated with 2,4,5,2',5'-pentachlorobiphenyl co-treated with 2,2',3',4,4',5-hexachlorobiphenyl co-treated with 2,4,5,2',4',5'-hexachlorobiphenyl co-treated with PCB 180] results in decreased expression of ZFP467 mRNA (PMID 25510870)
- [2,4,4'-trichlorobiphenyl co-treated with 2,5,2',5'-tetrachlorobiphenyl co-treated with 2,4,5,2',5'-pentachlorobiphenyl co-treated with 2,2',3',4,4',5-hexachlorobiphenyl co-treated with 2,4,5,2',4',5'-hexachlorobiphenyl co-treated with PCB 180] results in increased expression of ZFP473 mRNA (PMID 25510870)
- [2,4,4'-trichlorobiphenyl co-treated with 2,5,2',5'-tetrachlorobiphenyl co-treated with 2,4,5,2',5'-pentachlorobiphenyl co-treated with 2,2',3',4,4',5-hexachlorobiphenyl co-treated with 2,4,5,2',4',5'-hexachlorobiphenyl co-treated with PCB 180] results in increased expression of ZFP523 mRNA (PMID 25510870)
- [2,4,4'-trichlorobiphenyl co-treated with 2,5,2',5'-tetrachlorobiphenyl co-treated with 2,4,5,2',5'-pentachlorobiphenyl co-treated with 2,2',3',4,4',5-hexachlorobiphenyl co-treated with 2,4,5,2',4',5'-hexachlorobiphenyl co-treated with PCB 180] results in increased expression of ZFP526 mRNA (PMID 25510870)
- [2,4,4'-trichlorobiphenyl co-treated with 2,5,2',5'-tetrachlorobiphenyl co-treated with 2,4,5,2',5'-pentachlorobiphenyl co-treated with 2,2',3',4,4',5-hexachlorobiphenyl co-treated with 2,4,5,2',4',5'-hexachlorobiphenyl co-treated with PCB 180] results in increased expression of ZFP57 mRNA (PMID 25510870)
- [2,4,4'-trichlorobiphenyl co-treated with 2,5,2',5'-tetrachlorobiphenyl co-treated with 2,4,5,2',5'-pentachlorobiphenyl co-treated with 2,2',3',4,4',5-hexachlorobiphenyl co-treated with 2,4,5,2',4',5'-hexachlorobiphenyl co-treated with PCB 180] results in increased expression of ZFP606 mRNA (PMID 25510870)
- [2,4,4'-trichlorobiphenyl co-treated with 2,5,2',5'-tetrachlorobiphenyl co-treated with 2,4,5,2',5'-pentachlorobiphenyl co-treated with 2,2',3',4,4',5-hexachlorobiphenyl co-treated with 2,4,5,2',4',5'-hexachlorobiphenyl co-treated with PCB 180] results in increased expression of ZFP646 mRNA (PMID 25510870)
- [2,4,4'-trichlorobiphenyl co-treated with 2,5,2',5'-tetrachlorobiphenyl co-treated with 2,4,5,2',5'-pentachlorobiphenyl co-treated with 2,2',3',4,4',5-hexachlorobiphenyl co-treated with 2,4,5,2',4',5'-hexachlorobiphenyl co-treated with PCB 180] results in increased expression of ZFP647 mRNA (PMID 25510870)
- [2,4,4'-trichlorobiphenyl co-treated with 2,5,2',5'-tetrachlorobiphenyl co-treated with 2,4,5,2',5'-pentachlorobiphenyl co-treated with 2,2',3',4,4',5-hexachlorobiphenyl co-treated with 2,4,5,2',4',5'-hexachlorobiphenyl co-treated with PCB 180] results in increased expression of ZFP7 mRNA (PMID 25510870)
- [2,4,4'-trichlorobiphenyl co-treated with 2,5,2',5'-tetrachlorobiphenyl co-treated with 2,4,5,2',5'-pentachlorobiphenyl co-treated with 2,2',3',4,4',5-hexachlorobiphenyl co-treated with 2,4,5,2',4',5'-hexachlorobiphenyl co-treated with PCB 180] results in increased expression of ZFP772 mRNA (PMID 25510870)
- [2,4,4'-trichlorobiphenyl co-treated with 2,5,2',5'-tetrachlorobiphenyl co-treated with 2,4,5,2',5'-pentachlorobiphenyl co-treated with 2,2',3',4,4',5-hexachlorobiphenyl co-treated with 2,4,5,2',4',5'-hexachlorobiphenyl co-treated with PCB 180] results in increased expression of ZFP868 mRNA (PMID 25510870)
- [2,4,4'-trichlorobiphenyl co-treated with 2,5,2',5'-tetrachlorobiphenyl co-treated with 2,4,5,2',5'-pentachlorobiphenyl co-treated with 2,2',3',4,4',5-hexachlorobiphenyl co-treated with 2,4,5,2',4',5'-hexachlorobiphenyl co-treated with PCB 180] results in increased expression of ZFP874B mRNA (PMID 25510870)
- [2,4,4'-trichlorobiphenyl co-treated with 2,5,2',5'-tetrachlorobiphenyl co-treated with 2,4,5,2',5'-pentachlorobiphenyl co-treated with 2,2',3',4,4',5-hexachlorobiphenyl co-treated with 2,4,5,2',4',5'-hexachlorobiphenyl co-treated with PCB 180] results in increased expression of ZFP933 mRNA (PMID 25510870)
- [2,4,4'-trichlorobiphenyl co-treated with 2,5,2',5'-tetrachlorobiphenyl co-treated with 2,4,5,2',5'-pentachlorobiphenyl co-treated with 2,2',3',4,4',5-hexachlorobiphenyl co-treated with 2,4,5,2',4',5'-hexachlorobiphenyl co-treated with PCB 180] results in increased expression of ZFP944 mRNA (PMID 25510870)
- [2,4,4'-trichlorobiphenyl co-treated with 2,5,2',5'-tetrachlorobiphenyl co-treated with 2,4,5,2',5'-pentachlorobiphenyl co-treated with 2,2',3',4,4',5-hexachlorobiphenyl co-treated with 2,4,5,2',4',5'-hexachlorobiphenyl co-treated with PCB 180] results in increased expression of ZIC4 mRNA (PMID 25510870)
- [2,4,4'-trichlorobiphenyl co-treated with 2,5,2',5'-tetrachlorobiphenyl co-treated with 2,4,5,2',5'-pentachlorobiphenyl co-treated with 2,2',3',4,4',5-hexachlorobiphenyl co-treated with 2,4,5,2',4',5'-hexachlorobiphenyl co-treated with PCB 180] results in decreased expression of ZKSCAN17 mRNA (PMID 25510870)
- [2,4,4'-trichlorobiphenyl co-treated with 2,5,2',5'-tetrachlorobiphenyl co-treated with 2,4,5,2',5'-pentachlorobiphenyl co-treated with 2,2',3',4,4',5-hexachlorobiphenyl co-treated with 2,4,5,2',4',5'-hexachlorobiphenyl co-treated with PCB 180] results in decreased expression of ZMYND15 mRNA (PMID 25510870)
- [2,4,4'-trichlorobiphenyl co-treated with 2,5,2',5'-tetrachlorobiphenyl co-treated with 2,4,5,2',5'-pentachlorobiphenyl co-treated with 2,2',3',4,4',5-hexachlorobiphenyl co-treated with 2,4,5,2',4',5'-hexachlorobiphenyl co-treated with PCB 180] results in decreased expression of ZNHIT6 mRNA (PMID 25510870)
- [2,4,4'-trichlorobiphenyl co-treated with 2,5,2',5'-tetrachlorobiphenyl co-treated with 2,4,5,2',5'-pentachlorobiphenyl co-treated with 2,2',3',4,4',5-hexachlorobiphenyl co-treated with 2,4,5,2',4',5'-hexachlorobiphenyl co-treated with PCB 180] results in increased expression of ZSCAN30 mRNA (PMID 25510870)
- [2,4,4'-trichlorobiphenyl co-treated with 2,5,2',5'-tetrachlorobiphenyl co-treated with 2,4,5,2',5'-pentachlorobiphenyl co-treated with 2,2',3',4,4',5-hexachlorobiphenyl co-treated with 2,4,5,2',4',5'-hexachlorobiphenyl co-treated with PCB 180] results in increased expression of ZSWIM6 mRNA (PMID 25510870)
- [2,4,4'-trichlorobiphenyl co-treated with 2,5,2',5'-tetrachlorobiphenyl co-treated with 2,4,5,2',5'-pentachlorobiphenyl co-treated with 2,2',3',4,4',5-hexachlorobiphenyl co-treated with 2,4,5,2',4',5'-hexachlorobiphenyl co-treated with PCB 180] results in increased expression of ZWILCH mRNA (PMID 25510870)

Effects on cell and tissue processes:
- [2,4,5,2',5'-pentachlorobiphenyl co-treated with 2,3',4,4',5-pentachlorobiphenyl] results in decreased blastocyst formation, in Testis (PMID 27417426)
- 2,4,5,2',5'-pentachlorobiphenyl results in decreased cell population proliferation, in Cell Line, Tumor (PMID 25659934)
- [2,4,5,2',5'-pentachlorobiphenyl co-treated with 2,4,5,2',4',5'-hexachlorobiphenyl co-treated with PCB 180] results in increased cellular lipid metabolic process, in Adipocytes, Cell Line (PMID 24978599)
- [2,4,5,2',5'-pentachlorobiphenyl co-treated with 2,4,5,2',4',5'-hexachlorobiphenyl] results in increased cellular lipid metabolic process, in Adipocytes, Cell Line (PMID 24978599)
- [2,4,5,2',5'-pentachlorobiphenyl co-treated with PCB 180] results in increased cellular lipid metabolic process, in Adipocytes, Cell Line (PMID 24978599)
- 2,4,5,2',5'-pentachlorobiphenyl results in increased cellular lipid metabolic process, in Adipocytes, Cell Line (PMID 24978599)
- 2,4,5,2',5'-pentachlorobiphenyl results in increased detection of oxidative stress, in Cell Line, Tumor (PMID 25659934)
- [2,4,5,2',4',5'-hexachlorobiphenyl co-treated with PCB 180 co-treated with 2,4,5,2',5'-pentachlorobiphenyl] inhibits the reaction [Lipopolysaccharides results in increased endocytosis], in Macrophages, Cell Line (PMID 26141388)
- [2,4,5,2',5'-pentachlorobiphenyl co-treated with 2,4,5,2',4',5'-hexachlorobiphenyl] inhibits the reaction [Lipopolysaccharides results in increased endocytosis], in Macrophages, Cell Line (PMID 26141388)
- [2,4,5,2',5'-pentachlorobiphenyl co-treated with PCB 180] inhibits the reaction [Lipopolysaccharides results in increased endocytosis], in Macrophages, Cell Line (PMID 26141388)
- 2,4,5,2',5'-pentachlorobiphenyl inhibits the reaction [Lipopolysaccharides results in increased endocytosis], in Macrophages, Cell Line (PMID 26141388)
- 2,4,5,2',5'-pentachlorobiphenyl results in increased intracellular accumulation of glycerol, in 3T3-L1 Cells (PMID 39793953)
- [2,4,5,2',5'-pentachlorobiphenyl co-treated with 2,3',4,4',5-pentachlorobiphenyl] results in decreased Leydig cell differentiation, in Testis (PMID 27417426)
- [2,4,4'-trichlorobiphenyl co-treated with 2,5,2',5'-tetrachlorobiphenyl co-treated with 2,4,5,2',5'-pentachlorobiphenyl co-treated with 2,2',3',4,4',5-hexachlorobiphenyl co-treated with 2,4,5,2',4',5'-hexachlorobiphenyl co-treated with PCB 180 co-treated with APP protein modified form] results in decreased long-term memory (PMID 26480858)
- [2,4,5,2',5'-pentachlorobiphenyl co-treated with 2,3',4,4',5-pentachlorobiphenyl] results in increased positive regulation of cell death, in Testis, Spermatozoa (PMID 27417426)
- [2,4,5,2',5'-pentachlorobiphenyl co-treated with 2,3',4,4',5-pentachlorobiphenyl] promotes the reaction [Diethylhexyl Phthalate results in decreased positive regulation of male gonad development], in Testis (PMID 27417426)
- [2,4,5,2',5'-pentachlorobiphenyl co-treated with 2,3',4,4',5-pentachlorobiphenyl] results in decreased positive regulation of male gonad development, in Testis (PMID 27417426)
- Diethylhexyl Phthalate promotes the reaction [[2,4,5,2',5'-pentachlorobiphenyl co-treated with 2,3',4,4',5-pentachlorobiphenyl] results in decreased positive regulation of male gonad development], in Testis (PMID 27417426)
- [2,4,5,2',5'-pentachlorobiphenyl co-treated with 2,3',4,4',5-pentachlorobiphenyl] results in decreased testosterone biosynthetic process, in Testis (PMID 27417426)
